Curated chemical-gene interactions, Comparative Toxicogenomics Database
Organism: Homo sapiens

The compound results in decreased activity of protein:
- KCNH2 (PMID 15599706)

The compound results in increased expression of mRNA:
- TMPRSS2 (PMID 32808185)

Interactions in context:
- the compound inhibits the reaction [Calcitriol results in increased expression of CYP3A4 protein] (PMID 29782822)
- SCN5A protein affects the susceptibility to the compound (PMID 10662748, 15520322)

Effects on cell and tissue processes:
- the compound results in decreased regulation of heart rate, in Heart (PMID 1505562)

Compound: Ajmaline (MeSH D000404)
